Sphingolipid metabolism in Pan troglodytes (Chimpanzee)

Class: Lipid metabolism

Member: Acid ceramidase, gene ASAH1, UniProt A5A6P2, EC 3.5.1.23, 3.5.1.-
  an N-acylsphing-4-enine + H2O = sphing-4-enine + a fatty acid [RHEA:20856]
  N-dodecanoylsphing-4-enine + H2O <=> dodecanoate + sphing-4-enine [RHEA:41291]
  sphing-4-enine + tetradecanoate => N-tetradecanoylsphing-4-enine + H2O [RHEA:41287]
  N-hexadecanoylsphing-4-enine + H2O <=> sphing-4-enine + hexadecanoate [RHEA:38891]
  N-octadecanoylsphing-4-enine + H2O <=> sphing-4-enine + octadecanoate [RHEA:41279]
  (4R)-hydroxysphinganine + dodecanoate => N-dodecanoyl-(4R)-hydroxysphinganine + H2O [RHEA:41303]
  dodecanoate + sphinganine => N-(dodecanoyl)-sphinganine + H2O [RHEA:45448]
  N-(acetyl)-sphing-4-enine + H2O => sphing-4-enine + acetate [RHEA:58484]
  N-(hexanoyl)sphing-4-enine + H2O => hexanoate + sphing-4-enine [RHEA:41295]
  N-octanoylsphing-4-enine + H2O => octanoate + sphing-4-enine [RHEA:45092]
  N-(9Z-octadecenoyl)-sphing-4-enine + H2O => sphing-4-enine + (9Z)-octadecenoate [RHEA:41299]
  N-dodecanoylethanolamine + H2O => dodecanoate + ethanolamine [RHEA:45456]
  Location: Lysosome. Secreted
  Function: Lysosomal ceramidase that hydrolyzes sphingolipid ceramides into sphingosine and free fatty acids at acidic pH (By similarity). Ceramides, sphingosine, and its phosphorylated form sphingosine-1-phosphate are bioactive lipids that mediate cellular signaling pathways regulating several biological processes including cell proliferation, apoptosis and differentiation (By similarity). Has a higher catalytic efficiency towards C12-ceramides versus other ceramides (By similarity). Also catalyzes the reverse reaction allowing the synthesis of ceramides from fatty acids and sphingosine (By similarity). For the reverse synthetic reaction, the natural sphingosine D-erythro isomer is more efficiently utilized as a substrate compared to D-erythro-dihydrosphingosine and D-erythro-phytosphingosine, while the fatty acids with chain lengths of 12 or 14 carbons are the most efficiently used (By similarity). Also has an N-acylethanolamine hydrolase activity (By similarity). By regulating the levels of ceramides, sphingosine and sphingosine-1-phosphate in the epidermis, mediates the calcium-induced differentiation of epidermal keratinocytes (By similarity). Also indirectly regulates tumor necrosis factor/TNF-induced apoptosis (By similarity). By regulating the intracellular balance between ceramides and sphingosine, in adrenocortical cells, probably also acts as a regulator of steroidogenesis (By similarity).
  Evidence for the pathway: by similarity
Member: Alpha-N-acetylneuraminide alpha-2,8-sialyltransferase, gene ST8SIA1, UniProt P61642, EC 2.4.3.8
  an N-acetyl-alpha-neuraminyl-(2->3)-beta-D-galactosyl derivative + CMP-N-acetyl-beta-neuraminate = an N-acetyl-alpha-neuraminyl-(2->8)-N-acetyl-alpha-neuraminyl-(2->3)-beta-D-galactosyl derivative + CMP + H(+) [RHEA:19313]
  a ganglioside GM3 (d18:1(4E)) + CMP-N-acetyl-beta-neuraminate => a ganglioside GD3 (d18:1(4E)) + CMP + H(+) [RHEA:41760]
  a ganglioside GD3 (d18:1(4E)) + CMP-N-acetyl-beta-neuraminate => a ganglioside GT3 (d18:1(4E)) + CMP + H(+) [RHEA:41764]
  a ganglioside GD1a (d18:1(4E)) + CMP-N-acetyl-beta-neuraminate => a ganglioside GT1a (d18:1(4E)) + CMP + H(+) [RHEA:41768]
  a ganglioside GT1b (d18:1(4E)) + CMP-N-acetyl-beta-neuraminate => a ganglioside GQ1b (d18:1(4E)) + CMP + H(+) [RHEA:41772]
  a ganglioside GM1b (d18:1(4E)) + CMP-N-acetyl-beta-neuraminate => a ganglioside GD1c (d18:1(4E)) + CMP + H(+) [RHEA:47576]
  a ganglioside GD3 + CMP-N-acetyl-beta-neuraminate => a ganglioside GT3 + CMP + H(+) [RHEA:77295]
  [alpha-N-acetylneuraminyl-(2->8)](n)-alpha-N-acetylneuraminyl-(2->8)-alpha-N-acetylneuraminyl-(2->3)-beta-D-galactosyl-(1->4)-beta-D-glucosyl-(1<->1)-ceramide + CMP-N-acetyl-beta-neuraminate => [alpha-N-acetylneuraminyl-(2->8)](n+1)-alpha-N-acetylneuraminyl-(2->8)-alpha-N-acetylneuraminyl-(2->3)-beta-D-galactosyl-(1->4)-beta-D-glucosyl-(1<->1)-ceramide + CMP + H(+) [RHEA:77371]
  Location: Golgi apparatus membrane; Single-pass type II membrane protein
